Ubiquitin-protein-ligase (UBE2N, UBE2V2/MMS2)

Organism: Homo sapiens

Subunits
Ubiquitin-conjugating enzyme E2 N (UBE2N, UniProt P61088), EC 6.3.2.19. The UBE2V1-UBE2N and UBE2V2-UBE2N heterodimers catalyze the synthesis of non-canonical 'Lys-63'-linked polyubiquitin chains. This type of polyubiquitination does not lead to protein degradation by the proteasome. Mediates transcriptional activation of target genes. Plays a role in the control of progress through the cell cycle and differentiation. Plays a role in the error-free DNA repair pathway and contributes to the survival of cells after DNA damage. Acts together with the E3 ligases, HLTF and SHPRH, in the 'Lys-63'-linked poly-ubiquitination of PCNA upon genotoxic stress, which is required for DNA repair. Appears to act together with E3 ligase RNF5 in the 'Lys-63'-linked polyubiquitination of JKAMP thereby regulating JKAMP function by decreasing its association with components of the proteasome and ERAD. Promotes TRIM5 capsid-specific restriction activity and the UBE2V1-UBE2N heterodimer acts in concert with TRIM5 to generate 'Lys-63'-linked polyubiquitin chains which activate the MAP3K7/TAK1 complex which in turn results in the induction and expression of NF-kappa-B and MAPK-responsive inflammatory genes (By similarity).
Ubiquitin-conjugating enzyme E2 variant 2 (UBE2V2, UniProt Q15819). Has no ubiquitin ligase activity on its own. The UBE2V2/UBE2N heterodimer catalyzes the synthesis of non-canonical poly-ubiquitin chains that are linked through 'Lys-63'. This type of poly-ubiquitination does not lead to protein degradation by the proteasome. Mediates transcriptional activation of target genes. Plays a role in the control of progress through the cell cycle and differentiation. Plays a role in the error-free DNA repair pathway and contributes to the survival of cells after DNA damage.